EC 1.8.99.2: adenylyl-sulfate reductase (BRENDA) (part 2 of 4)
Reaction: AMP + sulfite + acceptor = adenylyl sulfate + reduced acceptor

Substrates and products (continued):
- CMP + sulfite + cytochrome c -> cytidylyl sulfate + ? (7% of the activity with AMP); Thiocapsa roseopersicina [Trueper 1971]
- CMP + sulfite + ferricyanide -> cytidylyl sulfate + ferrocyanide; Desulfovibrio vulgaris, Thiobacillus thioparus [Stille 1984, Bramlett 1975, Taylor 1994]
- CMP + sulfite + ferricyanide -> cytidylyl sulfate + ferrocyanide (24% of the activity with AMP); archaebacterium, archaebacterium VC-16 [Speich 1988]
- CMP + sulfite + ferricyanide -> cytidylyl sulfate + ferrocyanide (41% of the activity with AMP); Megalodesulfovibrio gigas [Lampreia 1990]
- CMP + sulfite + ferricyanide -> cytidylyl sulfate + ferrocyanide (7.6% of the activity with AMP); Desulfobulbus propionicus [Stille 1984]
- CMP + sulfite + ferricyanide -> cytidylyl sulfate + ferrocyanide (8% of the activity with AMP); Thiocapsa roseopersicina [Trueper 1971]
- CMP + sulfite + ferricyanide -> cytidylyl sulfate + ferrocyanide (no activity with CMP); Thiobacillus denitrificans [Taylor 1994]
- dAMP + sulfite + cytochrome c -> deoxyadenylyl sulfate + ? (80% of the activity with AMP); Thiocapsa roseopersicina [Trueper 1971]
- deoxyAMP + sulfite + ferricyanide -> deoxyadenylyl sulfate + ferrocyanide; Thiobacillus thioparus [Taylor 1994]
- deoxyAMP + sulfite + ferricyanide -> deoxyadenylyl sulfate + ferrocyanide (128% of maximal activity); Thiocapsa roseopersicina [Trueper 1971]
- deoxyAMP + sulfite + ferricyanide -> deoxyadenylyl sulfate + ferrocyanide (74% of the activity with AMP); archaebacterium, archaebacterium VC-16, Archaeoglobus fulgidus [Speich 1988, Dahl 2001]
- deoxyAMP + sulfite + ferricyanide -> deoxyadenylyl sulfate + ferrocyanide (82.7% of the activity with AMP); Desulfobulbus propionicus [Stille 1984]
- GMP + sulfite + cytochrome c -> guanylyl sulfate + ?; Thiobacillus thioparus [Taylor 1994]
- GMP + sulfite + cytochrome c -> guanylyl sulfate + ? (9% of the activity with AMP); Thiocapsa roseopersicina [Trueper 1971]
- GMP + sulfite + ferricyanide -> guanylyl sulfate + ferrocyanide; Desulfovibrio vulgaris, Thiobacillus denitrificans [Stille 1984, Bramlett 1975, Taylor 1994]
- GMP + sulfite + ferricyanide -> guanylyl sulfate + ferrocyanide (29.4% of the activity with AMP); Desulfobulbus propionicus [Stille 1984]
- GMP + sulfite + ferricyanide -> guanylyl sulfate + ferrocyanide (51% of the activity with AMP); Thiocapsa roseopersicina [Trueper 1971]
- GMP + sulfite + ferricyanide -> guanylyl sulfate + ferrocyanide (54% of the activity with AMP); Prosthecochloris vibrioformis [Khanna 1983]
- GMP + sulfite + ferricyanide -> guanylyl sulfate + ferrocyanide (68% of the activity with AMP); archaebacterium, archaebacterium VC-16, Archaeoglobus fulgidus [Speich 1988, Dahl 2001]
- GMP + sulfite + ferricyanide -> guanylyl sulfate + ferrocyanide (94% of the activity with AMP); Allochromatium vinosum, Allochromatium vinosum D [Schwenn 1979]
- GMP + sulfite + ferricyanide -> guanylyl sulfate + ferrocyanide (GMP is as active as AMP); Megalodesulfovibrio gigas [Lampreia 1990]
- guanylyl sulfate + reduced methyl viologen -> GMP + methyl viologen + sulfite; Desulfovibrio vulgaris [Bramlett 1975]
- IMP + sulfite + cytochrome c -> ? (62% of the activity with AMP); Thiocapsa roseopersicina [Trueper 1971]
- IMP + sulfite + ferricyanide -> ? + ferrocyanide; Desulfovibrio vulgaris [Bramlett 1975]
- IMP + sulfite + ferricyanide -> ? + ferrocyanide (41% of the activity with AMP); archaebacterium [Speich 1988]
- IMP + sulfite + ferricyanide -> ? + ferrocyanide (74% of the activity with AMP); Archaeoglobus fulgidus [Dahl 2001]
- IMP + sulfite + ferricyanide -> ? + ferrocyanide (90% of the activity with AMP); Thiocapsa roseopersicina [Trueper 1971]
- UMP + sulfite + cytochrome c -> uridylyl sulfate + ? (9% of the activity with AMP); Thiocapsa roseopersicina [Trueper 1971]
- UMP + sulfite + ferricyanide -> uridylyl sulfate + ferrocyanide; Desulfovibrio vulgaris, Thiobacillus thioparus [Stille 1984, Bramlett 1975, Taylor 1994]
- UMP + sulfite + ferricyanide -> uridylyl sulfate + ferrocyanide (33% of the activity with AMP); Allochromatium vinosum, Allochromatium vinosum D [Schwenn 1979]
- UMP + sulfite + ferricyanide -> uridylyl sulfate + ferrocyanide (36% of the activity with AMP); Megalodesulfovibrio gigas [Lampreia 1990]
- UMP + sulfite + ferricyanide -> uridylyl sulfate + ferrocyanide (7.6% of the activity with AMP); Desulfobulbus propionicus [Stille 1984]
- UMP + sulfite + ferricyanide -> uridylyl sulfate + ferrocyanide (8% of the activity with AMP); Thiocapsa roseopersicina [Trueper 1971]
- UMP + sulfite + ferricyanide -> uridylyl sulfate + ferrocyanide (no activity with UMP); Thiobacillus denitrificans [Taylor 1994]

Cofactors:
- the enzyme contains a [4Fe-4S] cluster cofactor; Mycobacterium tuberculosis [Cosconati 2008]
- 4Fe-4S-center; Acidithiobacillus ferrooxidans [Zheng 2009]
- 4Fe-4S-center (contains two 4Fe-4S clusters in the beta-subunit); Desulfovibrio vulgaris [Ogata 2008]
- dihydroriboflavin (can donate electrons directly to adenylyl sulfate reductase); Desulfovibrio vulgaris [Yagi 1996]
- FAD; Desulfovibrio vulgaris, Megalodesulfovibrio gigas, Maridesulfovibrio salexigens, Prosthecochloris vibrioformis, Desulfovibrio desulfuricans, Thiobacillus denitrificans, Archaeoglobus fulgidus, Pyrobaculum aerophilum, Thermodesulfobacterium commune, Thermodesulfovibrio yellowstonii, Desulfotalea psychrophila, Allochromatium vinosum, Desulfobulbus sp., Olavius algarvensis, Syntrophobacter fumaroxidans, Desulforamulus reducens, Caldivirga maquilingensis, Chlorobaculum tepidum, Candidatus Pelagibacter ubique [Odom 1991, Khanna 1983, Fritz 2002b, Fritz 2005, Meyer 2008]
- FAD (FAD is noncovalently attached to the alpha-subunit); Megalodesulfovibrio gigas [Chiang 2009]
- FAD (FAD-containing alpha-subunit); Archaeoglobus fulgidus [Roth 2000]
- FAD (contains 1.4 mol of FAD per mol of enzyme); Chlorobium limicola [Kirchhoff 1974]
- FAD (contains a noncovalently bound FAD); Desulfovibrio vulgaris [Ogata 2008]
- FAD (electron mediator); Desulfovibrio vulgaris [Yagi 1996]
- FAD (enzyme contains 0.74 mol of FAD per mol of enzyme); Desulfovibrio desulfuricans [Odom 1991]
- FAD (enzyme contains 1 mol of FAD per mol of enzyme); Thiobacillus thioparus, Desulfovibrio desulfuricans, Thiobacillus denitrificans, Desulfovibrio vulgaris, Thiocapsa roseopersicina, Megalodesulfovibrio gigas, archaebacterium, Archaeoglobus fulgidus, Desulfomicrobium baculatum, Maridesulfovibrio salexigens [Hatefi 1976, Lampreia 1990, Taylor 1989, Speich 1988, Adachi 1977, Bramlett 1975, Trueper 1971, Fritz 2000, Dahl 2001, Lampreia 1994]
- FAD (enzyme contains FAD); Desulfovibrio vulgaris [Peck 1972]
- FAD (flavoenzyme.The two electrons required for adenylyl sulfate reduction are transferred via two [4Fe-4S] clusters from the surface of the protein to FAD); Archaeoglobus fulgidus [Fritz 2002a]
- FAD (located nearby Fe-S center I, pointing ist C-8 methyl group to the iron-sulfur center); Archaeoglobus fulgidus [Fritz 2002b]
- FAD (noncovalently bound); Archaeoglobus fulgidus, Thiobacillus thioparus, Thiobacillus denitrificans [Dahl 2001, Taylor 1994]
- FADH2 (can donate electrons directly to adenylyl sulfate reductase); Desulfovibrio vulgaris [Yagi 1996]
- flavin (contains 1 mol of flavin per mol of enzyme); Desulfobulbus propionicus [Stille 1984]
- flavin (flavin is absent); Arabidopsis thaliana, Lemna minor [Kopriva 2001]
- flavin (flavoenzyme); Archaeoglobus fulgidus [Fritz 2002a]
- FMNH2 (can donate electrons directly to adenylyl sulfate reductase); Desulfovibrio vulgaris [Yagi 1996]
- heme (contains 2 heme groups of cytochrome c characterper mol of enzyme); Thiocapsa roseopersicina [Trueper 1971]
- iron-sulfur centre (two [4Fe-4S] clusters are enveloped by cluster-binding motifs); Megalodesulfovibrio gigas [Chiang 2009]
- thioredoxin; Mycobacterium tuberculosis [Gao 2007, Carroll 2005b]

Metals and ions:
- stimulation by high ionic strength; Arabidopsis thaliana [Setya 1996]
- 4Fe-4S cluster (flavoenzyme.The two electrons required for adenylyl sulfate reduction are transferred via two [4Fe-4S] clusters from the surface of the protein to FAD. The large difference in reduction potential of these clusters (-60 mV and -500 mV) can be explained by interactions of the clusters with the protein matrix); Archaeoglobus fulgidus [Fritz 2002a]
- Fe2+ (the enzyme contains a [4Fe-4S] cluster cofactor); Mycobacterium tuberculosis [Cosconati 2008]
- Iron; Desulfovibrio desulfuricans, Desulfovibrio vulgaris, Megalodesulfovibrio gigas, Desulfovibrio multispirans, Archaeoglobus fulgidus, Thiobacillus denitrificans, Desulfomicrobium baculatum, Thermodesulfobacterium thermophilum [Hatefi 1976, Odom 1991, Stille 1984, Fritz 2000, Fritz 2002b, Lampreia 1994]
- Iron (4 paramagnetic iron sites, which form a diamagnetic [4Fe-4S]2+ cluster); Lemna minor [Kopriva 2001]
- Iron (Cys139, Cys228 and Cys231 act as ligands to a [3Fe-4S] cluster); Pseudomonas aeruginosa [Kim 2004]
- Iron (contains 4 gatom of nonheme iron and 2 gatom of heme iron); Thiocapsa roseopersicina [Hatefi 1976]
- Iron (contains 4 mol of non-heme iron per mol of enzyme); Thiocapsa roseopersicina [Trueper 1971]
- Iron (contains 4-6 mol of non-haem iron per mol of enzyme); Prosthecochloris vibrioformis [Khanna 1983]
- Iron (contains 5.6 iron per alpha,beta heterodimer, novel Fe-S structure, possibly with an iron-nuclearity greater than four); Desulfovibrio vulgaris [Fritz 2002b]
- Iron (contains 6-11 gatom of nonheme iron); Thiobacillus denitrificans [Hatefi 1976]
- Iron (contains 6-8 gatom of nonheme iron); Desulfovibrio vulgaris [Hatefi 1976]
- Iron (contains 7 mol of Fe per mol of enzyme); Desulfovibrio desulfuricans [Fritz 2000]
- Iron (contains 8 mol of iron per mol of enzyme); Desulfobulbus propionicus [Stille 1984]
- Iron (contains 8 mol of nonheme iron per mol of enzyme); Archaeoglobus fulgidus [Dahl 2001]
- Iron (contains 8-10 gatom of nonheme iron); Thiobacillus thioparus [Hatefi 1976]
- Iron (contains 8-10 mol of non-heme iron per mol of enzyme); Thiobacillus thioparus [Taylor 1994]
- Iron (contains 8-13 mol of non-heme iron per mol of enzyme); Thiobacillus denitrificans [Taylor 1994]
- Iron (contains a [4Fe-4S] cluster); Pseudomonas aeruginosa [Kopriva 2002]
- Iron (contains a cubane 4Fe-4S cluster); Bacillus subtilis [Berndt 2004]
- Iron (contains nonheme iron); Chlorobium limicola, Desulfovibrio vulgaris [Kirchhoff 1974, Peck 1972]
- Iron (contains two [4Fe-4S] centers); Pyrobaculum aerophilum, Thermodesulfobacterium commune, Thermodesulfovibrio yellowstonii, Desulfotalea psychrophila, Allochromatium vinosum, Desulfovibrio vulgaris, Desulfovibrio desulfuricans, Desulfobulbus sp., Olavius algarvensis, Syntrophobacter fumaroxidans, Desulforamulus reducens, Thiobacillus denitrificans, Caldivirga maquilingensis, Chlorobaculum tepidum, Candidatus Pelagibacter ubique [Meyer 2008]
- Iron (enzyme contains 12.7 mol of iron per 22000 Da enzyme); Desulfovibrio vulgaris [Bramlett 1975]
- Iron (enzyme contains 6-11 non-heme Fe per mol); Thiobacillus denitrificans [Taylor 1989]
- Iron (enzyme contains 6.3 mol iron per mol of enzyme); Desulfovibrio desulfuricans [Odom 1991]
- Iron (iron sulfur protein, contains 8 iron atoms per 93000 Da protein, two [4Fe-4S] clusters); Megalodesulfovibrio gigas [Lampreia 1990]
- Iron (the two electrons required for the adenylyl sulfate reduction are transferred via two [4Fe-4S] clusters from the surface of the protein to FAD); Archaeoglobus fulgidus [Fritz 2002a]
- Iron (two [4Fe-4S] clusters, one cluster is deeply buried in the protein matrix, Fe-S center I, center II is located at the surface of the protein); Archaeoglobus fulgidus [Fritz 2002b]
- Iron-sulfur cluster; Archaeoglobus fulgidus [Speich 1994]
- Iron-sulfur cluster (beta-subunit harbours two [4Fe-4S] clusters); Archaeoglobus fulgidus [Roth 2000]
- iron-sulfur clusters (iron-sulfur flavoprotein containing two distinct [4Fe-4S] dusters); Archaeoglobus fulgidus [Lampreia 1991]

Activators (+):
- 2-mercaptoethanol; Megalodesulfovibrio gigas [Fang 2011]
- buthionine sulfoximine (1 mM, 2fold stimulation of activity); Arabidopsis thaliana [Lee 2005]
- menadione (stimulates oxidation of ferrocytochrome c3 with adenylyl sulfate and FAD as electron mediator); Desulfovibrio vulgaris [Yagi 1996]
- Na2SO4 (100 mM); Ulva intestinalis [Kim 2006]
- Na2SO4 (500 mM, 5 fold stimulation); Ulva intestinalis [Kim 2007]
- NaCl (APR activity of all three isoforms increases 3fold in roots after 5 h of treatment with 150 mM NaCl); Arabidopsis thaliana [Koprivova 2008]

Inhibitors (-):
- inhibitor binding structure, binding energies, dissociation constants, and inhibition mechanisms, overview; Mycobacterium tuberculosis [Cosconati 2008]
- 2'-AMP; Arabidopsis thaliana [Setya 1996]
- 2-[2-(1,2-dicarboxyethylamino)ethylamino]butanedioic acid; Archaeoglobus fulgidus [Dos Santos 2014]
- 2-[2-[bis(carboxymethyl)amino]ethyl-(2-hydroxymethyl)amino]acetic acid; Archaeoglobus fulgidus [Dos Santos 2014]
- 3'-phosphoadenosine-5'-phosphate; Arabidopsis thaliana [Setya 1996]
- 5'-AMP; Arabidopsis thaliana [Setya 1996]
- AMP; Desulfovibrio vulgaris [Stille 1984, Fritz 2002b, Yagi 1996]
- AMP (above 0.2 mM); Thiobacillus denitrificans [Fritz 2002b]
- AMP (above 2 mM); Prosthecochloris vibrioformis [Khanna 1983]
- AMP (inhibits reaction with cytochrome c above 0.1 mM, inhibits reaction with ferricyanide above 1.6 mM); Desulfobulbus propionicus [Stille 1984]
- cysteine (1 mM, significant inhibition); Arabidopsis thaliana [Lee 2005]
- EDTA; Archaeoglobus fulgidus [Dos Santos 2014]
- iodoacetamide (10 mM 2% loss of the activity with ferricyanide, 19% loss of the activity with cytochrome c); Thiocapsa roseopersicina [Trueper 1971]
- iodoacetamide (5 mM, 54% inhibition); Prosthecochloris vibrioformis [Khanna 1983]
- NaN3 (10 mM, no loss of the activity with ferricyanide, 52% loss of the activity with cytochrome c); Thiocapsa roseopersicina [Trueper 1971]
- NEM (10 mM, 45% loss of activity with ferricyanide, complete loss of activity with cytochrome c); Thiocapsa roseopersicina [Trueper 1971]
- NEM (10 mM, complete inhibition); Thiobacillus denitrificans [Taylor 1994]
- NEM (5 mM complete inhibition); Thiobacillus thioparus [Taylor 1994]
- NEM (5 mM, 49% inhibition); Prosthecochloris vibrioformis [Khanna 1983]
- PCMB (0.1 mM, 30% inhibition); Thiobacillus denitrificans [Taylor 1994]
- PCMB (1 mM, 23% loss of the activity with ferricyanide, complete loss of activity with cytochrome c); Thiocapsa roseopersicina [Trueper 1971]
- PCMB (1 mM, 30% inhibition); Prosthecochloris vibrioformis [Khanna 1983]
- PCMB (1 mM, complete inhibition); Thiobacillus thioparus [Taylor 1994]
- potassium phosphate (inhibits reaction with cytochrome c); Thiobacillus thioparus [Adachi 1977]
- sodium arsenite (10 mM, no loss of the activity with ferricyanide, 88% loss of the activity with cytochrome c); Thiocapsa roseopersicina [Trueper 1971]

KM:
- 0.0002 mM for dithiothreitol; Ulva intestinalis [Kim 2007]
- 0.0025 mM for AMP (reaction with cytochrome c); Thiobacillus thioparus [Taylor 1994]
- 0.0065 mM for adenylyl sulfate; Ulva intestinalis [Gao 2000]
- 0.01 mM for AMP; Allochromatium vinosum [Schwenn 1979]
- 0.01 mM for GMP (reaction with cytochrome c); Thiobacillus thioparus [Taylor 1994]
- 0.011 mM for 5'-adenylylsulfate; Ulva intestinalis [Kim 2007]
- 0.015 mM for adenylyl sulfate; Archaeoglobus fulgidus [Fritz 2002b]
- 0.015 mM for reduced riboflavin; Desulfovibrio vulgaris [Yagi 1996]
- 0.017 mM for sulfite (reaction with cytochrome c); Thiobacillus thioparus [Taylor 1994]
- 0.019 mM for adenylyl sulfate; Desulfovibrio vulgaris [Bramlett 1975]
- 0.02 mM for AMP; Thiobacillus denitrificans [Fritz 2002b]
- 0.021 mM for cytochrome c; Desulfobulbus propionicus [Stille 1984]
- 0.022 mM for reduced glutaredoxin 1 (pH 8 and saturating adenylyl sulfate); Bacillus subtilis [Berndt 2004]
- 0.025 mM for guanylyl sulfate; Desulfovibrio vulgaris [Bramlett 1975]
- 0.029 mM for adenylyl sulfate (pH 8 and saturating thioredoxin 1); Bacillus subtilis [Berndt 2004]
- 0.033 mM for cytochrome c; Thiocapsa roseopersicina [Trueper 1971]
- 0.041 mM for AMP; Thiobacillus denitrificans [Taylor 1989]
- 0.041 mM for AMP (reaction with ferricyanide); Thiobacillus denitrificans [Taylor 1994]
- 0.05 mM for AMP; Desulfovibrio vulgaris [Fritz 2002b]
- 0.05 mM for AMP (reaction with cytochrome c); Thiocapsa roseopersicina [Trueper 1971]
- 0.053 mM for thioredoxin 1 (pH 8 and saturating adenylyl sulfate); Bacillus subtilis [Berndt 2004]
- 0.071 mM for sulfite (reaction with cytochrome c); Desulfobulbus propionicus [Stille 1984]
- 0.073 mM for sulfite (reaction with ferricyanide); Thiocapsa roseopersicina [Trueper 1971]
- 0.089 mM for ferricyanide; Desulfobulbus propionicus [Stille 1984]
- 0.09 mM for AMP (reaction with ferricyanide); Desulfobulbus propionicus [Stille 1984]
- 0.091 mM for AMP (reaction with cytochrome c); Desulfobulbus propionicus [Stille 1984]
- 0.091 mM for ferricyanide; Chlorobium limicola [Kirchhoff 1974]
- 0.093 mM for sulfite (reaction with cytochrome c); Thiocapsa roseopersicina [Trueper 1971]
- 0.1 mM for AMP (reaction with ferricyanide); Thiobacillus thioparus [Taylor 1994]
- 0.105 mM for adenylyl sulfate (pH 8 and saturating glutaredoxin 1); Bacillus subtilis [Berndt 2004]
- 0.13 mM for AMP; Prosthecochloris vibrioformis [Khanna 1983]
- 0.13 mM for ferricyanide; Thiocapsa roseopersicina [Trueper 1971]
- 0.13 mM for sulfite; Desulfovibrio vulgaris [Fritz 2002b]
- 0.16 mM for AMP; Desulfovibrio desulfuricans [Lampreia 1994]
- 0.16 mM for ferricyanide; Allochromatium vinosum, Megalodesulfovibrio gigas [Schwenn 1979, Lampreia 1994]
- 0.17 mM for AMP; Desulfovibrio desulfuricans [Fritz 2002b]
- 0.17 mM for sulfite; Prosthecochloris vibrioformis [Khanna 1983]
- 0.18 mM for AMP (reaction with cytochrome c); Desulfovibrio vulgaris [Bramlett 1975]
- 0.18 mM for sulfite; Desulfovibrio desulfuricans [Fritz 2002b]
- 0.2 mM for AMP; Chlorobium limicola [Kirchhoff 1974]
- 0.2 mM for sulfite; Desulfovibrio vulgaris [Fritz 2002b]
- 0.25 mM for adenylyl sulfate; Prosthecochloris vibrioformis [Khanna 1983]
- 0.3 mM for AMP; Desulfovibrio vulgaris [Fritz 2002b]
- 0.3 mM for AMP (reaction with ferricyanide); Desulfovibrio vulgaris [Bramlett 1975]
- 0.31 mM for AMP; Maridesulfovibrio salexigens [Lampreia 1994]
- 0.34 mM for sulfite; Desulfovibrio vulgaris, Megalodesulfovibrio gigas [Fritz 2002b, Lampreia 1994]
- 0.4 mM for AMP; Desulfovibrio desulfuricans [Odom 1991]
- 0.4 mM for ferricyanide; archaebacterium [Speich 1988]
- 0.6 mM for sulfite; Desulfovibrio vulgaris [Lampreia 1994]
- 0.63 mM for GMP (reaction with ferricyanide); Thiobacillus denitrificans [Taylor 1994]
- 0.76 mM for sulfite; Maridesulfovibrio salexigens [Lampreia 1994]
- 0.78 mM for sulfite; Desulfovibrio desulfuricans [Lampreia 1994]
- 0.8 mM for IMP (reaction with ferricyanide); Desulfovibrio vulgaris [Bramlett 1975]
- 0.91 mM for sulfite; Chlorobium limicola [Kirchhoff 1974]
- 1 mM for AMP; archaebacterium [Speich 1988]
- 1.2 mM for sulfite; Thiobacillus denitrificans [Fritz 2002b]
- 1.25 mM for GMP (reaction with cytochrome c); Desulfovibrio vulgaris [Bramlett 1975]
- 1.3 mM for sulfite; Archaeoglobus fulgidus [Lampreia 1994]
- 1.3 mM for sulfite (reaction with ferricyanide); Desulfobulbus propionicus [Stille 1984]
- 1.4 mM for GSH; Ulva intestinalis [Gao 2000]
- 1.5 mM for IMP (reaction with cytochrome c); Desulfovibrio vulgaris [Bramlett 1975]
- 1.5 mM for sulfite; Thiobacillus denitrificans [Taylor 1989]
- 1.5 mM for sulfite (reaction with ferricyanide); Thiocapsa roseopersicina, Thiobacillus denitrificans [Trueper 1971, Taylor 1994]
- 1.7 mM for sulfite; Allochromatium vinosum [Schwenn 1979]
- 2.5 mM for sulfite (reaction with ferricyanide); Thiobacillus thioparus [Taylor 1994]
- 2.7 mM for thioredoxin (thioredoxin originating from Clamydomonas reinhardtii); Pseudomonas aeruginosa [Kim 2005]
- 3 mM for GMP (reaction with ferricyanide); Desulfovibrio vulgaris [Bramlett 1975]
- 3.1 mM for CMP (reaction with cytochrome c); Desulfovibrio vulgaris [Bramlett 1975]
- 4.2 mM for ferricyanide; Prosthecochloris vibrioformis [Khanna 1983]
- 4.5 mM for UMP (reaction with cytochrome c); Desulfovibrio vulgaris [Bramlett 1975]
- 8.6 mM for thioredoxin (thioredoxin originating from Escherichia coli); Pseudomonas aeruginosa [Kim 2005]

Specific activity:
- L-cysteine and glutathione reduce the enzyme activity both in vitro and in vivo; Arabidopsis thaliana [Vauclare 2002]
- specific activities in transgenic Arabidopsis thaliana shoots transfected with Pseudomonas aeruginosa adenylyl-sulfate reductase; Pseudomonas aeruginosa [Tsakraklides 2002]
- specificity runs though a maximum after 30 h of growth; Allochromatium vinosum [Schwenn 1979]
- 0.0001 µmol/min/mg (enzyme reaction is initiated by the addition of crude protein extracts (0.015 mg of protein) and incubated at 30°C for 30 min); Astragalus crassicarpus [Sors 2005]
- 0.0003 µmol/min/mg (enzyme reaction is initiated by the addition of crude protein extracts (0.015 mg of protein) and incubated at 30°C for 30 min); Astragalus racemosus [Sors 2005]
- 0.0005 µmol/min/mg (enzyme reaction is initiated by the addition of crude protein extracts (0.015 mg of protein) and incubated at 30°C for 30 min); Astragalus crotalariae, Astragalus tephrosioides [Sors 2005]
- 0.0006 µmol/min/mg (enzyme reaction is initiated by the addition of crude protein extracts (0.015 mg of protein) and incubated at 30°C for 30 min); Astragalus pectinatus [Sors 2005]
- 0.0013 µmol/min/mg (enzyme reaction is initiated by the addition of crude protein extracts (0.015 mg of protein) and incubated at 30°C for 30 min); Astragalus bisulcatus [Sors 2005]
- 0.0017 µmol/min/mg (enzyme reaction is initiated by the addition of crude protein extracts (0.015 mg of protein) and incubated at 30°C for 30 min); Astragalus cicer [Sors 2005]
- 0.011 µmol/min/mg (mutant enzyme 342S); Ulva intestinalis [Kim 2006]
- 0.11 µmol/min/mg (pH 7.5, 27°C); Desulfomicrobium orale [Kushkevych 2020]
- 0.1299 µmol/min/mg (pH 7.5, 27°C); Desulfovibrio desulfuricans [Kushkevych 2020]
- 0.134 µmol/min/mg (pH 7.5, 27°C); Desulfomicrobium sp. TC4 [Kushkevych 2020]
- 0.15 µmol/min/mg (mutant enzyme 345S); Ulva intestinalis [Kim 2006]
- 0.167 µmol/min/mg (pH 7.5, 27°C); Desulfovibrio sp. TC2 [Kushkevych 2020]
- 0.177 µmol/min/mg (pH 7.5, 27°C); Desulfovibrio sp. 10 [Kushkevych 2020]
- 0.21 µmol/min/mg (pH 7.5, 27°C); Desulfotomaculum sp. TC3 [Kushkevych 2020]
- 0.234 µmol/min/mg (pH 7.5, 27°C); Desulfovibrio vulgaris [Kushkevych 2020]
- 0.302 µmol/min/mg (mutant enzyme C140S, at 30°C in 100 mM Tris-HCl buffer pH 8.0 containing 1 mM EDTA, 5 mM DTT, 0.106 mM thioredoxin from Escherichia coli, and 0.05 mM APS); Pseudomonas aeruginosa [Kim 2005]
- 0.34 µmol/min/mg (pH 7.5, 27°C); Desulfovibrio piger [Kushkevych 2020]
- 0.6 µmol/min/mg; Desulfomicrobium baculatum [Lampreia 1994]
- 1.25 µmol/min/mg; Desulfovibrio vulgaris [Lampreia 1994]
- 1.65 µmol/min/mg; Archaeoglobus fulgidus [Lampreia 1994]
- 10.3 µmol/min/mg (wild type enzyme, at 30°C in 100 mM Tris-HCl buffer pH 8.0 containing 1 mM EDTA, 5 mM DTT, 0.106 mM thioredoxin from Escherichia coli, and 0.05 mM APS); Pseudomonas aeruginosa [Kim 2005]
- 13 µmol/min/mg; Desulfovibrio desulfuricans [Fritz 2000]
- 13.15 µmol/min/mg; Prosthecochloris vibrioformis [Khanna 1983]
- 2.39 µmol/min/mg; archaebacterium [Speich 1988]
- 2.5 µmol/min/mg; Maridesulfovibrio salexigens [Lampreia 1994]
- 3.5 µmol/min/mg (mutant enzyme C250S); Ulva intestinalis [Kim 2006]
- 30-40 µmol/min/mg; Lemna minor [Kopriva 2001]
- 4.6 µmol/min/mg (untagged APS reductase using Escherichia coli thioredoxin); Mycobacterium tuberculosis [Carroll 2005b]
- 40 µmol/min/mg; Ulva intestinalis [Gao 2000]
- 5.1 µmol/min/mg (His-tagged APS reductase using Escherichia coli thioredoxin); Mycobacterium tuberculosis [Carroll 2005b]
- 5.75 µmol/min/mg; Desulfovibrio vulgaris, Chlorobium limicola [Bramlett 1975, Kirchhoff 1974]
- 5.8 µmol/min/mg; Pseudomonas aeruginosa [Bick 2000]
- 6 µmol/min/mg; Megalodesulfovibrio gigas [Lampreia 1990, Lampreia 1994]
- 6.4 µmol/min/mg; Thiobacillus thioparus [Taylor 1994]
- 7.248 µmol/min/mg (wild type enzyme); Ulva intestinalis [Kim 2006]
- 8.93 µmol/min/mg; Desulfobulbus propionicus [Stille 1984]

References:
[Hatefi 1976] Hatefi, Y.; Stiggall, D.L. Metal-containing flavoprotein dehydrogenases (1976), The Enzymes, 3rd Ed. (Boyer, P. D. , ed. ), 13, 175-297.
[Setya 1996] Setya, A.; Murillo, M.; Leustek, T. Sulfate reduction in higher plants: Molecular evidence for a novel 5'-adenylylsulfate reductase (1996), Proc. Natl. Acad. Sci. USA, 93, 13383-13388.
[Gao 2000] Gao, Y.; Schofield, O.M.E.; Leustek, T. Characterization of sulfate assimilation in marine algae focusing on the enzyme 5'-adenylylsulfate reductase (2000), Plant Physiol., 123, 1087-1096.
[Odom 1991] Odom, J.M.; Jessie, K.; Knodel, E.; Emptage, M. Immunological cross-reactivities of adenosine-5'-phosphate reductases from sulfate-reducing and sulfide-oxidizing bacteria (1991), Appl. Environ. Microbiol., 57, 727-733.
[Lampreia 1990] Lampreia, J.; Moura, I.; Teixeira, M.; Peck, H.D.; LeGall, J.; Huynh, B.H.; Moura, J.J.G. The active centers of adenylylsulfate reductase from Desulfovibrio gigas. Characterization and spectroscopic studies (1990), Eur. J. Biochem., 188, 653-664.
[Taylor 1989] Taylor, B.F. Thermotolerance of adenylsulfate reductase from Thiobacillus denitrificans (1989), FEMS Microbiol. Lett., 59, 351-354.
[Speich 1988] Speich, N.; Trueper, H.G. Adenylylsulphate reductase in a dissimilatory sulphate-reducing archaebacterium (1988), J. Gen. Microbiol., 134, 1419-1425.
[Stille 1984] Stille, W.; Trueper, H.G. Adenylylsulfate reductase in some new sulfate-reducing bacteria (1984), Arch. Microbiol., 137, 145-150.
[Khanna 1983] Khanna, S.; Nicholas, D.J.D. Substrate phosphorylation in Chlorobium vibrioforme f. sp. thiosulfatophilum (1983), J. Gen. Microbiol., 129, 1365-1370.
[Fritz 2002a] Fritz, G.; Roth, A.; Schiffer, A.; Buchert, T.; Bourenkov, G.; Bartunik, H.D.; Huber, H.; Stetter, K.O.; Kroneck, P.M.H.; Ermler, U. Structure of adenylylsulfate reductase from the hyperthermophilic Archaeoglobus fulgidus at 1.6-A resolution (2002), Proc. Natl. Acad. Sci. USA, 99, 1836-1841.
[Schwenn 1979] Schwenn, J.D.; Biere, M. APS-reductase activity in the chromophores of Chromatium vinosum strain D (1979), FEMS Microbiol. Lett., 6, 19-22.
[Adachi 1977] Adachi, K.; Suzuki, I. A study on the reaction mechanism of adenosine 5'-phosphosulfate reductase from Thiobacillus thioparus, an iron-sulfur flavoprotein (1977), Can. J. Microbiol., 55, 91-98.
[Bramlett 1975] Bramlett, R.N.; Peck, H.D. Some physical and kinetic properties of adenylyl sulfate reductase from Desulfovibrio vulgaris (1975), J. Biol. Chem., 250, 2979-2986.
[Kirchhoff 1974] Kirchhoff, J.; Trueper, H.G. Adenylylsulfate reductase of Chlorobium limicola (1974), Arch. Microbiol., 100, 115-120.
[Peck 1972] Peck, H.D.; Bramlett, R.; DerVartanian, D.V. On the mechanism of adenylyl sulfate reductase for the sulfate-reducing bacterium , Desulfovibrio vulgaris (1972), Z. Naturforsch. B, 27, 1084-1086.
[Trueper 1971] Trueper, H.G.; Rogers, L.A. Purification and properties of adenylyl sulfate reductase from phototrophic sulfur bacterium, Thiocapsa roseopersicina (1971), J. Bacteriol., 108, 1112-1121.
[Fritz 2000] Fritz, G.; Buchert, T.; Huber, H.; Stetter, K.O.; Kroneck, P.M.H. Adenylylsulfate reductases from archaea and bacteria are 1:1 alphabeta-heterodimeric iron-sulfur flavoenzymes - high similarity of molecular properties emphasizes their central role in sulfur metabolism (2000), FEBS Lett., 473, 63-66.
[Bick 2000] Bick, J.A.; Dennis, J.J.; Zylstra, G.J.; Nowack, J.; Leustek, T. Identification of a new class of 5'-adenylylsulfate (APS) reductases from sulfate-assimilating bacteria (2000), J. Bacteriol., 182, 135-142.
[Kopriva 2001] Kopriva, S.; Buchert, T.; Fritz, G.; Suter, M.; Weber, M.; Benda, R.; Schaller, J.; Feller, U.; Schurmann, P.; Schunemann, V.; Trautwein, A.X.; Kroneck, P.M.; Brunold, C. Plant adenosine 5'-phosphosulfate reductase is a novel iron-sulfur protein (2001), J. Biol. Chem., 276, 42881-42886.
[Fritz 2002b] Fritz, G.; Buchert, T.; Kroneck, P.M.H. The function of the [4Fe-4S] clusters and FAD in bacterial and archaeal adenylylsulfate reductases: evidence for flavin-catalyzed reduction of adenosine 5'-phosphosulfate (2002), J. Biol. Chem., 277, 26066-26073.
[Kopriva 2002] Kopriva, S.; Buchert, T.; Fritz, G.; Suter, M.; Benda, R.; Schunemann, V.; Koprivova, A.; Schurmann, P.; Trautwein, A.X.; Kroneck, P.M.H.; Brunold, C. The presence of an iron-sulfur cluster in adenosine 5'-phosphosulfate reductase separates organisms utilizing adenosine 5'-phosphosulfate and phosphoadenosine 5'-phosphosulfate for sulfate assimilation (2002), J. Biol. Chem., 277, 21786-21791.
[Dahl 2001] Dahl, C.; Truper, H.G. Sulfite reductase and APS reductase from Archaeoglobus fulgidus (2001), Methods Enzymol., 331, 427-441.
[Yagi 1996] Yagi, T.; Ogata, M. Catalytic properties of adenylylsulfate reductase from Desulfovibrio vulgaris Miyazaki (1996), Biochimie, 78, 838-846.
[Taylor 1994] Taylor, B.F. Adenylylsulfate reductases from thiobacilli (1994), Methods Enzymol., 243, 393-400.
[Lampreia 1994] Lampreia, J.; Pereira, A.S.; Moura, J.J.G. Adenylylsulfate reductases from sulfate-reducing bacteria (1994), Methods Enzymol., 243, 241-260.
[Kim 2004] Kim, S.K.; Rahman, A.; Bick, J.A.; Conover, R.C.; Johnson, M.K.; Mason, J.T.; Hirasawa, M.; Leustek, T.; Knaff, D.B. Properties of the cysteine residues and iron-sulfur cluster of the assimilatory 5'-adenylyl sulfate reductase from Pseudomonas aeruginosa (2004), Biochemistry, 43, 13478-13486.
[Berndt 2004] Berndt, C.; Lillig, C.H.; Wollenberg, M.; Bill, E.; Mansilla, M.C.; de Mendoza, D.; Seidler, A.; Schwenn, J.D. Characterization and reconstitution of a 4Fe-4S adenylyl sulfate/phosphoadenylyl sulfate reductase from Bacillus subtilis (2004), J. Biol. Chem., 279, 7850-7855.
[Vauclare 2002] Vauclare, P.; Kopriva, S.; Fell, D.; Suter, M.; Sticher, L.; von Ballmoos, P.; Krahenbuhl, U.; den Camp, R.O.; Brunold, C. Flux control of sulphate assimilation in Arabidopsis thaliana: adenosine 5'-phosphosulphate reductase is more susceptible than ATP sulphurylase to negative control by thiols (2002), Plant J., 31, 729-740.
[Tsakraklides 2002] Tsakraklides, G.; Martin, M.; Chalam, R.; Tarczynski, M.C.; Schmidt, A.; Leustek, T. Sulfate reduction is increased in transgenic Arabidopsis thaliana expressing 5'-adenylylsulfate reductase from Pseudomonas aeruginosa (2002), Plant J., 32, 879-889.
[Kim 2006] Kim, S.K.; Rahman, A.; Conover, R.C.; Johnson, M.K.; Mason, J.T.; Gomes, V.; Hirasawa, M.; Moore, M.L.; Leustek, T.; Knaff, D.B. Properties of the cysteine residues and the iron-sulfur cluster of the assimilatory 5-adenylyl sulfate reductase from Enteromorpha intestinalis (2006), Biochemistry, 45, 5010-5018.
[Kim 2007] Kim, S.K.; Gomes, V.; Gao, Y.; Chandramouli, K.; Johnson, M.K.; Knaff, D.B.; Leustek, T. The two-domain structure of 5-adenylylsulfate (APS) reductase from Enteromorpha intestinalis is a requirement for efficient APS reductase activity (2007), Biochemistry, 46, 591-601.
[Kim 2005] Kim, S.; Rahman, A.; Mason, J.T.; Hirasawa, M.; Conover, R.C.; Johnson, M.K.; Miginiac-Maslow, M.; Keryer, E.; Knaff, D.B.; Leustek, T. The interaction of 5-adenylylsulfate reductase from Pseudomonas aeruginosa with its substrates (2005), Biochim. Biophys. Acta, 1710, 103-112.
[Gao 2007] Gao, H.; Leary, J.; Carroll, K.S.; Bertozzi, C.R.; Chen, H. Noncovalent Complexes of APS Reductase from M. tuberculosis: Delineating a Mechanistic Model Using ESI-FTICR MS (2007), J. Am. Soc. Mass Spectrom., 18, 167-178.
[Fritz 2005] Fritz, G.; Einsle, O.; Rudolf, M.; Schiffer, A.; Kroneck, P.M. Key bacterial multi-centered metal enzymes involved in nitrate and sulfate respiration (2005), J. Mol. Microbiol. Biotechnol., 10, 223-233.
[Lee 2005] Lee, S. Cysteine does not repress adenosine-5-phosphosulfate reductase through its conversion to either sulfate or glutathione (2005), J. Plant Biol., 48, 57-63.
[Sors 2005] Sors, T.G.; Ellis, D.R.; Na, G.N.; Lahner, B.; Lee, S.; Leustek, T.; Pickering, I.J.; Salt, D.E. Analysis of sulfur and selenium assimilation in Astragalus plants with varying capacities to accumulate selenium (2005), Plant J., 42, 785-797.
[Carroll 2005b] Carroll, K.S.; Gao, H.; Chen, H.; Stout, C.D.; Leary, J.A.; Bertozzi, C.R. A conserved mechanism for sulfonucleotide reduction (2005), PLoS Biol., 3, 1418-1435.
[Meyer 2008] Meyer, B.; Kuever, J. Homology modeling of dissimilatory APS reductases (AprBA) of sulfur-oxidizing and sulfate-reducing prokaryotes (2008), PLoS ONE, 3, e1514.
[Cosconati 2008] Cosconati, S.; Hong, J.A.; Novellino, E.; Carroll, K.S.; Goodsell, D.S.; Olson, A.J. Structure-based virtual screening and biological evaluation of Mycobacterium tuberculosis adenosine 5'-phosphosulfate reductase inhibitors (2008), J. Med. Chem., 51, 6627-6630.
[Koprivova 2008] Koprivova, A.; North, K.A.; Kopriva, S. Complex signaling network in regulation of adenosine 5-phosphosulfate reductase by salt stress in Arabidopsis roots (2008), Plant Physiol., 146, 1408-1420.
[Ogata 2008] Ogata, H.; Goenka Agrawal, A.; Kaur, A.P.; Goddard, R.; Gaertner, W.; Lubitz, W. Purification, crystallization and preliminary X-ray analysis of adenylylsulfate reductase from Desulfovibrio vulgaris Miyazaki F (2008), Acta Crystallogr. Sect. F, 64, 1010-1012.
[Zheng 2009] Zheng, C.; Zhang, Y.; Liu, Y.; Wu, A.; Xia, L.; Zeng, J.; Liu, J.; Qiu, G. Characterization and reconstitute of a [Fe4S4] adenosine 5-phosphosulfate reductase from Acidithiobacillus ferrooxidans (2009), Curr. Microbiol., 58, 586-592.
[Chiang 2009] Chiang, Y.L.; Hsieh, Y.C.; Fang, J.Y.; Liu, E.H.; Huang, Y.C.; Chuankhayan, P.; Jeyaraman, J.; Liu, M.Y.; Chan, S.I.; Chen, C.J. Crystal structure of adenylylsulfate reductase from Desulfovibrio gigas suggests a potential self-regulation mechanism involving the C-terminus of the beta-subunit (2009), J. Bacteriol., 191, 7597-7608.
[Roth 2000] Roth, A.; Fritz, G.; Buechert, T.; Huber, H.; Stetter, K.O.; Ermler, U.; Kroneck, P.M. Crystallization and preliminary X-ray analysis of adenylylsulfate reductase from Archaeoglobus fulgidus (2000), Acta Crystallogr. Sect. D, 56, 1673-1675.
[Lampreia 1991] Lampreia, J.; Fauque, G.; Speich, N.; Dahl, C.; Moura, I.; Trueper, H.G.; Moura, J.J. Spectroscopic studies on APS reductase isolated from the hyperthermophilic sulfate-reducing archaebacterium Archaeglobus fulgidus (1991), Biochem. Biophys. Res. Commun., 181, 342-347.
[Speich 1994] Speich, N.; Dahl, C.; Heisig, P.; Klein, A.; Lottspeich, F.; Stetter, K.O.; Trueper, H.G. Adenylylsulphate reductase from the sulphate-reducing archaeon Archaeoglobus fulgidus: cloning and characterization of the genes and comparison of the enzyme with other iron-sulphur flavoproteins (1994), Microbiology, 140, 1273-1284.
[Fang 2011] Fang, J.; Chiang, Y.; Hsieh, Y.; Wang, V.; Huang, Y.; Chuankhayan, P.; Yang, M.; Liu, M.; Chan, S.; Chen, C. Crystallization of adenylylsulfate reductase from Desulfovibrio gigas: A strategy based on controlled protein oligomerization (2011), Cryst. Growth Des., 11, 2127-2134.
[Dos Santos 2014] Dos Santos, E.S.; de Souza, L.C.; de Assis, P.N.; Almeida, P.F.; Ramos-de-Souza, E. Novel potential inhibitors for adenylylsulfate reductase to control souring of water in oil industries (2014), J. Biomol. Struct. Dyn., 32, 1780-1792.
[Kushkevych 2020] Kushkevych, I.; Abdulina, D.; Kovac, J.; Dordevic, D.; Vitezova, M.; Iutynska, G.; Rittmann, S.K.R. Adenosine-5'-phosphosulfate- and sulfite reductases activities of sulfate-reducing bacteria from various environments (2020), Biomolecules, 10, 1-15 .